Pathway: L-arginine biosynthesis
Organism: Enterobacter sp. (strain 638)

Class: Amino-acid biosynthesis

Regulator: Arginine repressor, gene argR (Ent638_3672), UniProt A4WF49
  Location: Cytoplasm
  Function: Regulates arginine biosynthesis genes.

Sub-pathway: L-ornithine from N(2)-acetyl-L-ornithine (linear)
Step 1 of 1: Acetylornithine deacetylase, gene argE (Ent638_4029), UniProt A4WG54, EC 3.5.1.16
  N(2)-acetyl-L-ornithine + H2O = L-ornithine + acetate [RHEA:15941]
  Cofactors: Zn(2+), Co(2+), glutathione
  Location: Cytoplasm
  Function: Catalyzes the hydrolysis of the amide bond of N(2)-acetylated L-amino acids. Cleaves the acetyl group from N-acetyl-L-ornithine to form L-ornithine, an intermediate in L-arginine biosynthesis pathway, and a branchpoint in the synthesis of polyamines.
  Evidence for the pathway: by sequence model

Sub-pathway: L-arginine from L-ornithine and carbamoyl phosphate
Step 2 of 3: Argininosuccinate synthase, gene argG (Ent638_3608), UniProt A4WEY6, EC 6.3.4.5
  L-citrulline + L-aspartate + ATP = 2-(N(omega)-L-arginino)succinate + AMP + diphosphate + H(+) [RHEA:10932]
  Location: Cytoplasm
  Evidence for the pathway: by sequence model
Step 3 of 3: Argininosuccinate lyase, gene argH (Ent638_4026), UniProt A4WG51, EC 4.3.2.1
  2-(N(omega)-L-arginino)succinate = fumarate + L-arginine [RHEA:24020]
  Location: Cytoplasm
  Evidence for the pathway: by sequence model

Sub-pathway: N(2)-acetyl-L-ornithine from L-glutamate
Step 1 of 4: Amino-acid acetyltransferase, gene argA (Ent638_3261), UniProt A4WDZ5, EC 2.3.1.1
  L-glutamate + acetyl-CoA = N-acetyl-L-glutamate + CoA + H(+) [RHEA:24292]
  Location: Cytoplasm
  Evidence for the pathway: by sequence model
Step 2 of 4: Acetylglutamate kinase, gene argB (Ent638_4027), UniProt A4WG52, EC 2.7.2.8
  N-acetyl-L-glutamate + ATP = N-acetyl-L-glutamyl 5-phosphate + ADP [RHEA:14629]
  Location: Cytoplasm
  Evidence for the pathway: by sequence model
